Pathway figure: Module network of the core network biomarkers in  to investigate the bladder carcinogenic mechanisms from stage 1 to stage 4 bladder cancer cells
Paper: Network Biomarkers of Bladder Cancer Based on a Genome-Wide Genetic and Epigenetic Network Derived from Next-Generation Sequencing Data. Cheng-Wei Li, et al. Dis Markers. 2016;2016:4149608. PMC4789422, F6
Possible Homo sapiens genes, matched automatically to the figure's text: TNF, CALR, PDIA3, ADRM1, DNAJB11, COPS5, HSPA5, BCL3, SUMO2, HSP90AA1, UBC, JUN, RNF126, METTL23, GTF2A1, BAG6, HSP90B1, PAAF1, FAF2, KPNA2, FOS, TF, ECT2, MIR155, MIR1-2, MIR200A, MIR200B, MIR155HG, RPS20

Caption: Module network of the core network biomarkers in to investigate the bladder carcinogenic mechanisms from stage 1 to stage 4 bladder cancer cells. The notations of gene/miRNA symbols and line styles are the same as those in . The activated DNA repair of bladder cancer cells leads to metastasis owing to the immortality of cancer cells. The activated JUN in the TNF pathway induces cell proliferation, DNA repair, and metastasis in stage 4 bladder cancer cells.
